Pathway figure: The primary molecular pathways leading to pyroptosis in monocytes/macrophages in CVDs
Paper: Role of pyroptosis in cardiovascular disease. Zeng Zhaolin, et al. Cell Prolif. 2019 Mar;52(2):e12563. PMC6496801, F4
Candidate Homo sapiens genes, from OCR of the figure and alias matching: CD36, NLRP3, GSDMD

Caption: Schematic of the primary molecular pathways leading to pyroptosis in monocytes/macrophages in CVDs. Internalization of oxidized low‐density lipoprotein (oxLDL) by macrophages through CD36 receptor leads to intracellular gathering of cholesterol crystals in large phagolysosomal compartments. Cholesterol crystals can activate the NLRP3 inflammasome through lysosomal damage. oxLDL can also activate the NLRP3 inflammasome via the TLRs/NF‐κB pathway. Activated NLRP3 inflammasome induces the release of mature IL‐1β and IL‐18 and further leads to inflammatory cell infiltration and pyroptosis
